EC 4.2.3.130: tetraprenyl-beta-curcumene synthase

Class: Lyases (EC 4.-.-.-) > Carbon-oxygen lyases (EC 4.2.-.-) > Acting on phosphates (EC 4.2.3.-)
Reaction catalysed:
- all-trans-heptaprenyl diphosphate = (R)-tetraprenyl-beta-curcumene + diphosphate
Rhea reactions: all-trans-heptaprenyl diphosphate = (R)-tetraprenyl-beta-curcumene + diphosphate (RHEA:33123)
Comments:
- Isolated from Bacillus subtilis.
- This sesquarterpene is present in a number of Bacillus species.

Swiss-Prot proteins (1 in 1 organisms):
- Bacillus subtilis (strain 168): ytpB (O34707)
